faslg (ZFIN:ZDB-GENE-070410-16)
GO-CAM causal activity model. Organism: Danio rerio.

Annotated activities:
- faslg acts causally upstream of or within notochord development [PMID 25071022]